MNXR120795: reaction in the MetaNetX namespace

Reaction: a holo-[(phenol)carboxyphthiodiolenone synthase] + C32-carboxyphthiodiolenone + H(+) = O-(S-C32-carboxyphthiodiolenoneylpantetheine-4'-phosphoryl)-L-serine residue + H2O
Mass and charge balanced.
Compounds:
- a holo-[(phenol)carboxyphthiodiolenone synthase] (MNXM162570; metacycM:PpsAE-PKS-Protein), C14H25N3O8PS*2, charge -1, SMILES [*]N[C@@H](COP(=O)([O-])OCC(C)(C)[C@@H](O)C(=O)NCCC(=O)NCCS)C([*])=O
- C32-carboxyphthiodiolenone (MNXM164630; metacycM:CPD-18673), C32H59O5, charge -1, SMILES CCCCCCCCCCCCCCCCCCC[C@@H](O)C[C@H](O)CCC/C=C(\C)C(=O)C(C)C(=O)[O-]
- H(+) (MNXM1; mnx:PROTON), H, charge 1, SMILES [H+]
- O-(S-C32-carboxyphthiodiolenoneylpantetheine-4'-phosphoryl)-L-serine residue (MNXM164631; chebi:142236), C46H83N3O12PS*2, charge -1, SMILES [*]N[C@@H](COP(=O)([O-])OCC(C)(C)[C@@H](O)C(=O)NCCC(=O)NCCSC(=O)C(C)C(=O)/C(C)=C/CCC[C@@H](O)C[C@H](O)CCCCCCCCCCCCCCCCCCC)C([*])=O
- H2O (WATER; mnx:WATER), H2O, charge 0, SMILES [H]O[H]
EC numbers: 3.1.2.M1

The same reaction in each source database:
- MetaCyc RXN-17267: a C32-carboxyphthiodiolenone-[(phenol)carboxyphthiodiolenone synthase] + H2O = C32-carboxyphthiodiolenone + a holo-[(phenol)carboxyphthiodiolenone synthase] + H+
